purine deoxyribonucleosides degradation I

Organism: Escherichia coli K-12 MG1655
Source: EcoCyc 27.1

Identifier: PWY-7179
Pathway class: Purine Nucleotides Degradation
Part of: superpathway of purine deoxyribonucleosides degradation
Linked pathways: 2-deoxy-α-D-ribose 1-phosphate -> 2-deoxy-α-D-ribose 1-phosphate degradation; D-ribose 5-phosphate -> pentose phosphate pathway (non-oxidative branch) I

Steps:
1. H+ + H2O + 2'-deoxyadenosine => ammonium + 2'-deoxyinosine (EC 3.5.4.4; ADDALT-RXN)
   enzyme: deoxyadenosine deaminase, encoded by add (b1623); Km 2'-deoxyadenosine 40 µM; evidence: experimental, PMID 357905
2. 2'-deoxyinosine + phosphate <=> hypoxanthine + 2-deoxy-α-D-ribose 1-phosphate (EC 2.4.2.1; DEOXYINOPHOSPHOR-RXN)
   enzyme: deoxyinosine phosphorylase, encoded by deoD (b4384); Km 2'-deoxyinosine 106 µM, hypoxanthine 26.6 µM; evidence: experimental, PMID 810659, 235429
3. 2'-deoxyguanosine + phosphate <=> guanine + 2-deoxy-α-D-ribose 1-phosphate (EC 2.4.2.1; DEOXYGUANPHOSPHOR-RXN)
   enzyme: deoxyguanosine phosphorylase, encoded by deoD (b4384); inhibited by adenosine (competitive); Km 2'-deoxyguanosine 98.5 µM; evidence: experimental, PMID 3089333, 235429
4. 2'-deoxyadenosine + phosphate <=> adenine + 2-deoxy-α-D-ribose 1-phosphate (EC 2.4.2.1; DEOXYADENPHOSPHOR-RXN)
   enzyme: deoxyadenosine phosphorylase, encoded by deoD (b4384); Km adenine 40 µM; evidence: experimental, PMID 235429
   follows step 2

Genes (2): add, deoD
